Reaction: kanamycin-A:2-oxoglutarate aminotransferase
KEGG reaction R11269

[Equation]
Kanamycin A + 2-Oxoglutarate <=> 6'-Oxokanamycin X + L-Glutamate

[Compounds]
* L-Glutamate (C00025, C5H9NO4)
* 2-Oxoglutarate (C00026, C5H6O5)
* Kanamycin A (C01822, C18H36N4O11)
* 6'-Oxokanamycin X (C21251, C18H33N3O12)

[Substrate-product pairs]
* L-Glutamate / 2-Oxoglutarate (RC00006)
* Kanamycin A / 6'-Oxokanamycin X (RC02401)

[Pathways]
* Neomycin, kanamycin and gentamicin biosynthesis (map00524)
* Biosynthesis of secondary metabolites (map01110)

[Enzymes]
* 2'-deamino-2'-hydroxyneamine transaminase (EC 2.6.1.94)

[Orthologs]
* neamine transaminase / 2'-deamino-2'-hydroxyneamine transaminase (kacL, K20568)

[References]
* Park JW et al. Discovery of parallel pathways of kanamycin biosynthesis allows antibiotic manipulation. Nat Chem Biol 7:843-52 (2011) PMID:21983602
